Reaction: germacra-1(10),4,11(13)-trien-12-oate + [Reduced NADPH---hemoprotein reductase] + O2 = [Oxidized NADPH---hemoprotein reductase] + 8alpha-hydroxygermacra-1(10),4,11(13)-trien-12-oate + H2O
Not balanced or not checked.
Compounds:
- germacra-1(10),4,11(13)-trien-12-oate (MNXM1830; chebi:61301), C15H21O2, charge -1, SMILES C=C(C(=O)[O-])[C@H]1C/C=C(\C)CC/C=C(\C)CC1
- [Reduced NADPH---hemoprotein reductase] (MNXM728239; keggC:C03024)
- O2 (MNXM735438; chebi:15379), O2, charge 0, SMILES O=O
- [Oxidized NADPH---hemoprotein reductase] (MNXM729103; keggC:C03161)
- 8alpha-hydroxygermacra-1(10),4,11(13)-trien-12-oate (MNXM746741; chebi:142490), C15H21O3, charge -1, SMILES C=C(C(=O)[O-])[C@H]1C/C=C(\C)CC/C=C(\C)C[C@@H]1O
- H2O (WATER; mnx:WATER), H2O, charge 0, SMILES [H]O[H]

The same reaction in each source database:
- KEGG: Germacrene A acid + [Reduced NADPH---hemoprotein reductase] + Oxygen <=> 8alpha-Hydroxygermacra-1(10),4,11(13)-trien-12-oate + [Oxidized NADPH---hemoprotein reductase] + H2O

Names: germacra-1(10),4,11(13)-trien-12-oate,[reduced NADPH---hemoprotein reductase]:oxygen oxidoreductase (8alpha-hydroxylating); 8-epi-inunolide synthase
EC numbers: 1.14.14.170 (8-epi-inunolide synthase)
Source identifiers: KEGG R12273
MetaNetX MNXR163743
